# The Pyrrole-2-Carboxamide Derivative-Anion Transporter (P2C-AT) Family (TC 2.B.94)

Transporter Classification Database family. Class 2: Electrochemical Potential-driven Transporters; subclass 2.B: Nonribosomally synthesized porters.

The Pyrrole-2-Carboxamide Derivative Anion Transporter (P2CD-AT) Family The pyrrole-2-carboxamide moiety is well known for its presence in various natural products and its use in anion receptor systems. Roy et al. 2023 assessed the transmembrane anion transport activities of a series of substituted pyrrole-2-carboxamides and showed them to be highly tuneable, versatile systems for anion transport by simple variations of pyrrole ring and amide substituents.